RelB regulon
Escherichia coli K-12 MG1655, RegulonDB 14.5

RelB is a DNA-binding transcriptional regulator which belongs to the ribbon-helix-helix (RHH) family of transcription factors and it is an antitoxin that prevents the lethal action of the toxin [] RelB is part of the relBE-hokD operon, which specifies a toxin-antitoxin system, and it is autoregulated by its own products, RelB and RelE. On the other hand, relE encodes a cytotoxin that is lethal or inhibitory to host cells [] and it also encodes a cofactor that enhances the repressor activity of RelB. The relBE-hokD operon is induced upon entering nutritional starvation conditions, such as the stringent response or acid starvation [] while the level of RelB antitoxin is reduced as a result of Lon-dependent proteolysis.

Encoded by: relB
Also called: RelB; Qin prophage, antitoxin of the RelE-RelB toxin-antitoxin system and DNA binding transcriptional repressor RelB; Qin prophage, antitoxin RelB
Active forms: Qin prophage; antitoxin/DNA-binding transcriptional repressor RelB
Regulator type: transcription factor
Targets: 3 genes (0 activated, 3 repressed, 0 both)
Site symmetry: inverted-repeat
Sequences: binding site in capitals, flanks in lower case

Regulated transcription units and genes:
- relBE-hokD (promoter relBp, sigma70): relB, Qin prophage; antitoxin/DNA-binding transcriptional repressor RelB; relE, Qin prophage; mRNA interferase toxin RelE; hokD, Qin prophage; toxic protein HokD
    repressor, site agtgcgatacTTGTAATGACATttgtaattac at 1.5 from the transcription start; confirmed evidence (a person inferred or reviewed a computer inference of sequence function based on similarity to a consensus sequence.; binding of purified proteins; site mutation; gene expression analysis). PMID 18501926, 29728462
    repressor, site gtaatgacatTTGTAATTACAAgaggtgtaag at 13.5 from the transcription start; strong evidence (a person inferred or reviewed a computer inference of sequence function based on similarity to a consensus sequence.; binding of purified proteins; gene expression analysis). PMID 18501926
